Curated chemical-gene interactions, Comparative Toxicogenomics Database
Organism: Homo sapiens

The compound results in increased activity of protein:
- CASP3, CASP7 (PMID 20799912)

The compound results in increased expression of protein:
- BNIP3 (PMID 30718715)

The compound results in decreased secretion of protein:
- IL6 (PMID 11216681)

The compound results in increased cleavage of protein:
- PARP1 (PMID 30718715)

The compound results in decreased expression of protein alternative form:
- TRPM2 (PMID 20799912)

The compound results in increased expression of protein alternative form:
- TRPM2 (PMID 20799912)

Interactions in context:
- the compound inhibits the reaction [Ketamine results in decreased expression of and results in increased cleavage of APP protein] (PMID 35378374)
- the compound inhibits the reaction [ATP7A protein affects the localization of Doxorubicin] (PMID 17510416)
- the compound inhibits the reaction [Ketamine results in increased expression of and affects the localization of BACE1 protein] (PMID 35378374)
- Lithium inhibits the reaction [the compound results in increased activity of CASP3 protein] (PMID 20799912)
- Lithium inhibits the reaction [the compound results in increased activity of CASP7 protein] (PMID 20799912)
- the compound inhibits the reaction [kaempferol results in increased secretion of CSF2 protein] (PMID 18346843)
- the compound inhibits the reaction [Quercetin results in increased secretion of CSF2 protein] (PMID 18346843)
- the compound promotes the reaction [para-methyl-4-methylaminorex inhibits the reaction [SLC6A2 protein results in increased uptake of 1-Methyl-4-phenylpyridinium]] (PMID 29908239)
- the compound promotes the reaction [para-methyl-4-methylaminorex inhibits the reaction [SLC6A3 protein results in increased uptake of 1-Methyl-4-phenylpyridinium]] (PMID 29908239)
- the compound promotes the reaction [para-methyl-4-methylaminorex inhibits the reaction [SLC6A4 protein results in increased uptake of Serotonin]] (PMID 29908239)
- the compound inhibits the reaction [SLCO1B1 protein results in increased import of estradiol-17 beta-glucuronide] (PMID 26750564)
- Lithium inhibits the reaction [the compound results in increased expression of TRPM2 protein alternative form] (PMID 20799912)
- ZEB1 protein results in increased susceptibility to the compound (PMID 30718715)

Effects on cell and tissue processes:
- Lithium inhibits the reaction [[the compound results in increased abundance of Calcium] which results in increased apoptotic process], in Olfactory Mucosa, Neural Stem Cells (PMID 20799912)
- Lithium inhibits the reaction [[the compound results in increased abundance of Sodium] which results in increased apoptotic process], in Olfactory Mucosa, Neural Stem Cells (PMID 20799912)
- [the compound results in increased abundance of Calcium] which results in increased apoptotic process, in Olfactory Mucosa, Neural Stem Cells (PMID 20799912)
- [the compound results in increased abundance of Sodium] which results in increased apoptotic process, in Olfactory Mucosa, Neural Stem Cells (PMID 20799912)
- the compound results in decreased Golgi organization, in Prostate, Cell Line, Tumor, Mesenchymal Stem Cells (PMID 30718715)
- the compound results in increased negative regulation of cell population proliferation, in Prostate, Cell Line, Tumor, Mesenchymal Stem Cells (PMID 30718715)
- the compound results in increased negative regulation of cell population proliferation, in HT29 Cells (PMID 30718715)
- the compound results in increased negative regulation of cell population proliferation, in Skin, Cell Line, Tumor (PMID 30718715)
- the compound results in increased negative regulation of cell population proliferation, in Kidney, Cell Line, Tumor (PMID 30718715)
- the compound results in increased negative regulation of cell population proliferation, in Prostate, Cell Line, Tumor (PMID 30718715)
- the compound results in increased negative regulation of cell population proliferation, in Mammary Glands, Human, Cell Line, Tumor (PMID 30718715)
- the compound results in increased negative regulation of cell population proliferation, in Ovary, Cell Line, Tumor (PMID 30718715)
- the compound results in increased negative regulation of cell population proliferation, in Pancreas, Cell Line, Tumor (PMID 30718715)
- the compound inhibits the reaction [Ketamine results in increased pH reduction], in Neurons, Cell Line, Tumor, Endosomes (PMID 35378374)
- the compound results in increased positive regulation of apoptotic process, in Prostate, Cell Line, Tumor, Mesenchymal Stem Cells (PMID 30718715)
- the compound results in increased positive regulation of mitochondrial membrane potential, in Prostate, Cell Line, Tumor, Mesenchymal Stem Cells (PMID 30718715)
- the compound results in increased positive regulation of reactive oxygen species biosynthetic process, in Prostate, Cell Line, Tumor, Mesenchymal Stem Cells (PMID 30718715)
- the compound results in increased regulation of cell cycle, in Prostate, Cell Line, Tumor, Mesenchymal Stem Cells (PMID 30718715)

Compound: Monensin (MeSH D008985)
